Automatic matches of the figure's words to Mus musculus gene names (unchecked): oh, ao, Oga, Ogt, Tag

Caption: The HBP and chemical reporters of O-GlcNAc modification. (A) Glucose, glutamine, and acetyl-CoA are transformed by the metabolic enzymes of the HBP to UDP-GlcNAc, which can be used by OGT to modify protein substrates and reversed by OGA. Per-O-acetylated analogues (Ac4GlcNAz and Ac4GlcNAlk) are deacetylated by intracellular esterases, and then enter the GlcNAc salvage pathway. (B) GlcNAz and GlcNAlk bearing proteins can be covalently modified with detection tags using CuAAC.
Paper: Chemical reporters for fluorescent detection and identification of O-GlcNAc-modified proteins reveal glycosylation of the ubiquitin ligase NEDD4-1. Balyn W. Zaro, et al. Proc Natl Acad Sci U S A. 2011 May 17;108(20):8146-8151. PMC3100932, F1
Pathway figure: The HBP and chemical reporters of O-GlcNAc modification
